Candidate Homo sapiens genes, from OCR of the figure and alias matching: IDI1, IDI2, KLHL27, GGPS1, IH

Caption: Representative terpenoid biosynthesis pathway with cognate heat maps for transcript levels of genes from S. guaranitica transcriptome data with substrates and products, coloured arrows connect substrates to their corresponding products. Green/red colour-coded heat maps represent relative transcript levels of different terpenoid genes determined by Illumina HiSeq 2000 sequencing; red, up-regulated; green, down-regulated. Transcript levels data represent by FPKM: fragments per kilobase of transcripts per million mapped fragments. MeV, multi-experiment Viewer software was used to depict transcript levels. DXS, 1-deoxy-d-xylulose-5-phosphate synthase; DXR, 1-deoxy-d-xylulose-5-phosphate reductoisomerase; MCT, 2-C-methyl-d-erythritol 4-phosphate cytidylyltransferase; ISPF, 2-C-methyl-d-erythritol 2, 4-cyclodiphos-phate synthase; HDS, (E)-4-hydroxy-3-methylbut-2-enyl-diphosphate synthase; HDR, 4-hydroxy-3-methylbut-2-enyl diphosphate reductases; IDI, isopentenyl-diphosphate delta isomerase; AACT, acetyl-CoA C-acetyl transferase; HMGS, hydroxyl methyl glutaryl-CoA synthase; HMGR, hydroxymethyl glutaryl-CoA reductase (NADPH); MVK, mevalonate kinase; PMK, phospho-mevalonate kinase; GPPS, geranyl diphosphate synthase; FPPS, farnesyl pyrophosphate synthase; GGPS, geranylgeranyl diphosphate synthase, type II; CINS, 1,8-cineole synthase; MYS, myrcene/ocimene synthase; LINS, (3S)-linalool synthase; NEOM, (+)-neomenthol dehydrogenase; SABI, (+)-sabinene synthase; TPS6, (-)-germacrene d synthase; AMS, beta-amyrin synthase; FARNESOL, farnesol dehydrogenase; SEQ, squalene monooxygenase; HUMS, α-humulene/β-caryophyllene synthase; FAR, farnesyl-diphosphate farnesyltransferase; GA2, gibberellin 2-oxidase; GA20, gibberellin 20-oxidase; E-KS, ent-kaurene synthase; MAS, momilactone-A synthase; GA3, gibberellin 3-beta-dioxygenase; E-KIA, ent-iso-kaurene C2-hydroxylase; E-KIH, ent-kaurenoic acid hydroxylase; E-CDS, ent-copalyl diphosphate synthase.
Paper: De novo transcriptome sequencing and metabolite profiling analyses reveal the complex metabolic genes involved in the terpenoid biosynthesis in Blue Anise Sage (Salvia guaranitica L.). Mohammed Ali, et al. DNA Res. 2018 Dec;25(6):597-617. PMC6289780, F4
Pathway figure: Representative terpenoid biosynthesis pathway with cognate heat maps for transcript levels of genes
